2,6-dinitrotoluene degradation

Source: MetaCyc pathway diagram

Identifier: PWY-5643

Processes:
1. 2,6-dinitrotoluene + NADH + O2 => 3-methyl-4-nitrocatechol + NAD+ + nitrite
   catalysed by: 2,6-dinitrotoluene dioxygenase; nitroarene dioxygenase complex (nitroarene dioxygenase complex oxygenase component α subunit, nitroarene dioxygenase complex ferredoxin reductase component, nitroarene dioxygenase complex ferredoxin component, nitroarene dioxygenase complex oxygenase component β subunit)
2. O2 + 3-methyl-4-nitrocatechol => 2-hydroxy-5-nitro-6-oxohepta-2,4-dienoate + H+
   catalysed by: 3-methyl-4-nitrocatechol 2,3-dioxygenase
3. H2O + 2-hydroxy-5-nitro-6-oxohepta-2,4-dienoate => 2-hydroxy-5-nitropenta-2,4-dienoate + H+ + acetate
   catalysed by: 2-hydroxy-5-nitro-6-oxohepta-2,4-dienoate hydrolase
